(3beta,25R)-spirost-5-en-3-ol (cpd33475) in ModelSEED biochemistry

formula C27H42O3, charge 0, mass 414.627; SMILES C[C@@H]1CCC2(OC1)O[C@H]1C[C@H]3[C@@H]4CC=C5C[C@@H](O)CC[C@]5(C)[C@H]4CC[C@]3(C)C1[C@@H]2C; InChIKey WQLVFSAGQJTQCK-WVAJDONHSA-N

Synonyms: diosgenin

MetaCyc CPD-15437

Formed in:
- 3 H2O + 3-O-[alpha-L-Rha-(1->4)-[alpha-L-Rha-(1->2)]-beta-D-Glc]-diosgenin => D-Glucose + 2 L-Rhamnose + (3beta,25R)-spirost-5-en-3-ol (rxn45667, EC 3.2.1.189)
- Cholesterol => (3beta,25R)-spirost-5-en-3-ol (rxn59427)